Reaction: Protein histidine + (Z)-3-Fluoro-phosphoenolpyruvate <-> Protein N-phosphohistidine + 3-Fluoropyruvate (SABIO-RK)
MetaNetX Reaction: MNXR133254

Escherichia coli: phosphoenolpyruvate---protein phosphotransferase (EC 2.7.3.9), ptsI (P08839). Source: Enzyme I of the phosphotransferase system: induced-fit protonation of the reaction transition state by Cys-502 (PMID 12705838).
  (Z)-3-Fluoro-phosphoenolpyruvate + Protein histidine => 3-Fluoropyruvate + Protein N-phosphohistidine; rate law Michaelis-Menten; recombinant; pH 7.5, 30 °C; Km((Z)-3-Fluoro-phosphoenolpyruvate) 0.00011 ± 2e-05 M, concentration(unknown compound) 6e-09 M, concentration((Z)-3-Fluoro-phosphoenolpyruvate) 0 to 0.001 M, kcat/Km((Z)-3-Fluoro-phosphoenolpyruvate) 5.667e+04 ± 1.333e+04 M^-1 s^-1, kcat 6.167 ± 0.5 s^-1, concentration(Protein histidine) 7e-07 M
  (Z)-3-Fluoro-phosphoenolpyruvate + Protein histidine => Protein N-phosphohistidine + 3-Fluoropyruvate; concentration((Z)-3-Fluoro-phosphoenolpyruvate) 0 to 0.001 M, Km((Z)-3-Fluoro-phosphoenolpyruvate) 3.5e-05 ± 4e-06 M, kcat 0.025 ± 0.0006667 s^-1, concentration(Enzyme) 5e-06 M, concentration(Protein histidine) 7e-07 M, kcat/Km((Z)-3-Fluoro-phosphoenolpyruvate) 716.7 ± 100 M^-1 s^-1
  (Z)-3-Fluoro-phosphoenolpyruvate + Protein histidine => Protein N-phosphohistidine + 3-Fluoropyruvate; inhibited by Oxalate; rate law Mixed inhibition; recombinant; pH 7.5, 30 °C; concentration(Oxalate) 0 to 0.0005 M, Ki(Oxalate) 0.0019 M, Ki(Oxalate) 0.00035 M, concentration((Z)-3-Fluoro-phosphoenolpyruvate) 0 to 0.001 M, Km((Z)-3-Fluoro-phosphoenolpyruvate) 9.3e-05 M, kcat 6.667 s^-1, concentration(Protein histidine) 7e-07 M, concentration(unknown compound) 1.3e-08 M
  Protein histidine + (Z)-3-Fluoro-phosphoenolpyruvate => Protein N-phosphohistidine + 3-Fluoropyruvate; inhibited by Oxalate; Ki(Oxalate) 0.00059 M, concentration(Oxalate) 0 to 0.0005 M, kcat 0.025 s^-1, Km((Z)-3-Fluoro-phosphoenolpyruvate) 3.3e-05 M, concentration(Protein histidine) 7e-07 M, concentration((Z)-3-Fluoro-phosphoenolpyruvate) 0 to 0.001 M, concentration(Enzyme) 5e-06 M